RFC1 (replication factor C (activator 1) 1, 145kDa)
Signalling relations curated in SPIKE. Organism: Homo sapiens.

- Member of: RFC (complex)
- Upstream: CASP3 activates (+) RFC1. Generated from PID catalysis pid_i_200498_activator_1 and reaction (pid_i_200498) [Rhaume 1997, PMID 9351817]
- Upstream: ATM regulates (effect not stated) RFC1 by phosphorylation [Matsuoka 2007, PMID 17525332]
- Upstream: ATR regulates (effect not stated) RFC1 by phosphorylation. Stokes et al (Comb Lab) [Stokes 2007, PMID 18077418]
- Upstream: PCNA activates (+) RFC1 by physical interaction. Reciprocal interactions, but shown in S. cerevisiae and not in human cells [Chen 2009, PMID 19285992]
- Interacts with: BRCA1 (IP) [PMID 16713569]; PCNA [PMID 8999859]; RFC2 (Y2H) [PMID 17145710]; RFC4 (Y2H) [PMID 17145710]; RFC3 (Y2H) [PMID 17145710]; RFC5 (Y2H) [PMID 17145710]; SMC1A (Y2H) [PMID 16438930, 17145710]